The AP-4 Complex Accessory Subunit RUSC2 (RUSC2) Family (TC 8.A.189)
============================================================

Transporter Classification Database family. Class 8: Accessory Factors Involved in Transport; subclass 8.A: Auxiliary transport proteins.

The AP-4 Complex Accessory Subunit RUSC2 (RUSC2) Family RUSC2 associates with the adapter-like complex 4 (AP-4) and may therefore play a role in vesicular trafficking of proteins at the trans-Golgi network. RUSC2 and WDR47 oppositely regulate kinesin-1-dependent distribution of ATG9A to the cell periphery (Guardia et al. 2021).